Curated chemical-gene interactions, Comparative Toxicogenomics Database
Organism: Mus musculus

Interactions in context:
- AKR1C20 protein results in increased metabolism of the compound (PMID 16508162)

Compound: Hydroxysteroids (MeSH D006914)
